FADH2 + O2 = FAD + H2O2 + H(+)
Rhea reaction RHEA:40215

Left side:
- FADH2 [FADH2(2−)]: CHEBI:58307; formula C27H33N9O15P2, charge -2; SMILES Cc1cc2c(cc1C)N(C[C@H](O)[C@H](O)[C@H](O)COP(=O)([O-])OP(=O)([O-])OC[C@H]1O[C@@H](n3cnc4c(N)ncnc43)[C@H](O)[C@@H]1O)c1[nH]c(=O)[nH]c(=O)c1N2
- O2 [dioxygen]: CHEBI:15379; formula O2, charge 0; SMILES O=O
Right side:
- FAD [FAD(3−)]: CHEBI:57692; formula C27H30N9O15P2, charge -3; SMILES Cc1cc2nc3c(=O)[n-]c(=O)nc-3n(C[C@H](O)[C@H](O)[C@H](O)COP(=O)([O-])OP(=O)([O-])OC[C@H]3O[C@@H](n4cnc5c(N)ncnc54)[C@H](O)[C@@H]3O)c2cc1C
- H2O2 [hydrogen peroxide]: CHEBI:16240; formula H2O2, charge 0; SMILES OO
- H(+) [hydron]: CHEBI:15378; formula H, charge 1; SMILES [H+]
Reaction SMILES (left to right): CC1=CC2=C(C=C1C)N(C[C@H](O)[C@H](O)[C@H](O)COP(=O)([O-])OP(=O)([O-])OC[C@H]1O[C@@H](N3C=NC4=C3N=CN=C4N)[C@H](O)[C@@H]1O)C1=C(N2)C(=O)NC(=O)N1.O=O>>CC1=CC2=C(C=C1C)N(C[C@H](O)[C@H](O)[C@H](O)COP(=O)([O-])OP(=O)([O-])OC[C@H]1O[C@@H](N3C=NC4=C3N=CN=C4N)[C@H](O)[C@@H]1O)C1=NC(=O)[N-]C(=O)C1=N2.[H]OO[H].[H+]
Status: approved, chemically balanced.

Literature: PMID:10960086
